A KEGG ortholog group

[Functional classification]
* KEGG Orthology (KO) > Brite Hierarchies > Protein families: genetic information processing > Membrane trafficking
* Membrane trafficking > Endocytosis > Clathrin-mediated endocytosis > Others

This ortholog is ankyrin repeat domain-containing protein 13.
KEGG ortholog K21437
Symbol: ANKRD13

[Genes in model organisms]
* Homo sapiens (human): ANKRD13B, ANKRD13D, ANKRD13C, ANKRD13A
* Mus musculus (house mouse): Ankrd13b, Ankrd13c, Ankrd13a, Ankrd13d
* Drosophila melanogaster (fruit fly): CG15118, CG5742
* Caenorhabditis elegans (nematode): C01F1.6, C18F10.7
* Arabidopsis thaliana (thale cress): AT1G04780, AT1G11740, AT1G62050, AT3G04470, AT3G24210
* Rattus norvegicus (rat): 102553980, Ankrd13b, Ankrd13a, Ankrd13d, Ankrd13c
* Danio rerio (zebrafish): ankrd13c, ankrd13a, ankrd13d, ankrd13b
* Oryza sativa japonica (Japanese rice): 107276732, 4343364, 9268481

[References]
* Tanno H et al. The Ankrd 13 family of UIM-bearing proteins regulates EGF receptor endocytosis from the plasma membrane. Mol Biol Cell 23:1343-53 (2012) doi:10.1091/mbc.E11-09-0817
